Isopentenyl diphosphate synthesis via the MEP pathway
A Cytosolic Arabidopsis d-Xylulose Kinase Catalyzes the Phosphorylation of 1-Deoxy-d-Xylulose into a Precursor of the Plastidial Isoprenoid Pathway. Andréa Hemmerlin, et al. Plant Physiol. 2006 Oct;142(2):441-457. PMC1586049, F1

Isopentenyl diphosphate synthesis via the MEP pathway. Intermediates involved in the biosynthesis are as follows: 1, pyruvate; 2, d-glyceraldehyde 3-phosphate; 3, DXP; 4, MEP; 5, 4-diphosphocytidyl-2C-methyl-d-erythritol; 6, 2-phospho-4-(cytidine 5′-diphospho)-2C-methyl-d-erythritol; 7, 2C-methyl-d-erythritol 2,4-cyclodiphosphate; 8, (E)-4-hydroxy-3-methylbut-2-enyl diphosphate; 9, isopentenyl diphosphate; 10, dimethylallyl diphosphate; 11, DX; and 12, ME. Genes encoding the enzymes of the pathway are as follows: dxs, 1-deoxy-d-xylulose 5-phosphate synthase; dxr, 1-deoxy-d-xylulose 5-phosphate reductoisomerase; ygbP, 4-diphosphocytidyl-2C-methyl-d-erythritol synthase; ychB, 2-phospho-4-(cytidine 5′-diphospho)-2C-methyl-d-erythritol kinase; ygbB, 2C-methyl-d-erythritol 2,4-cyclodiphosphate synthase; gcpE, (E)-4-hydroxy-3-methylbut-2-enyl diphosphate synthase; lytB, (E)-4-hydroxy-3-methylbut-2-enyl diphosphate reductase; and idi, isopentenyl diphosphate isomerase.
